Organism: Dictyostelium discoideum
Source: Gene Ontology annotations (dictyBase)

Repressed targets (1):
- erkB (Q54QB1), ERK subfamily protein kinase: target of protein kinase inhibitor activity, mutant phenotype, during or as part of cellular response to cAMP, PMID 8670837; target of protein kinase regulator activity, mutant phenotype, PMID 9020088

Targets with no stated sign (3):
- pkbA (P54644), AKT family protein kinase: target of protein kinase regulator activity, direct assay, during or as part of response to cAMP, PMID 28302905
- pkgB (P28178), SGK family protein kinase: target of protein kinase regulator activity, direct assay, during or as part of response to cAMP, PMID 28302905
- tor (Q86C65), FRAP subfamily protein kinase: target of protein kinase regulator activity, direct assay, during or as part of response to cAMP, PMID 28302905

Protein: pkaC
Regulator gene: DDB_G0283907, PKA family protein kinase
